FIRRE (Homo sapiens): relations recorded in Comparative Toxicogenomics Database

FIRRE is affected by BKM120 [PMID 36139627]; benzo[a]pyrene [PMID 27901495, 30157460]; sotorasib [PMID 36139627]; trametinib [PMID 36139627].